Organism: Homo sapiens

Receptors in cell-cell communication lists:
- EFNB2 (Ephrin-B2): listed by Baccin 2019 (via LIANA), OmniPath ligrecextra; most lists have ligand and receptor the other way round; PMID 15745950

Ligand: GRM5
Protein name: Metabotropic glutamate receptor 5